Organism: Homo sapiens

Regulation collected from pathway and interaction resources:
[this gene product] ([this gene product]) activates [this gene product] [BioGRID, ELM, HINT, HPRD, HPRD-phos, IntAct, Kinexus, Lit-BM-17, NetPath, PhosphoSite, SIGNOR, dbPTM, iPTMnet, phosphoELM; PMID 7687536, 27692963, 11157475, 11278857, 14993658, 22868769, 25156556, 27001024, 27599862, 33787846, 16497976, 1985196, 20058876, 20068231, 17192257, 18088087, 9425276, 10497204, 10867021, 11353545, 12171928, 14707117, 19888448, 8483935, 9020138, 9195918, 9535867, 11983687, 12921535, 15489898, 15917250, 17389760, 18326860, 20855525, 32294438, 22080863, 18083107, 19690332]
CBL (E3 ubiquitin-protein ligase CBL) activates or inhibits [this gene product] [Adhesome, BioGRID, DOMINO, HINT, HPRD, IntAct, LMPID, Lit-BM-17, NetPath, SPIKE, Wang; PMID 10592173, 10629042, 10829062, 12231245, 12244174, 12941616, 15556646, 17094785, 19734451, 7642581, 8551236, 8621719, 8995358, 9311917, 9535867, 9890970, 15208330, 10092522, 10799548, 11239464, 11994282, 7782294, 8626543, 8662998, 8900205, 15737992, 15190072, 16503409, 25814554, 16713569]
CSK (Tyrosine-protein kinase CSK) activates [this gene product] [Adhesome, HPRD, HPRD-phos, Kinexus, NCI-PID, PhosphoNetworks, PhosphoPoint, PhosphoSite, REACH, RLIMS-P, SPIKE, Wang, dbPTM, iPTMnet, phosphoELM; PMID 1985196, 7524477, 8262983, 18691976, 1533589, 15713745, 1699196, 10366594, 11489946, 14967142, 16537894, 25720756, 9647655, 16713569, 19369195]
SHC1 (SHC-transforming protein 1) activates [this gene product] [Adhesome, Cui2007, DOMINO, HPRD, SPIKE; PMID 10592173, 7516469, 9741627, 10482988, 10764799, 10816433, 10896916, 10921922, 11075717, 12237775, 9121430, 9446569, 9710204, 16713569]
SLA (Src-like-adapter) inhibits [this gene product] [NCI-PID, Wang; PMID 10779329, 11074000, 16537894, 1696179, 18193084, 18799748, 2415973, 7477410, 7730365, 9425276, 9742401]
BCAR1 (Breast cancer anti-estrogen resistance protein 1) activates [this gene product] [Adhesome, DOMINO, ELM, HINT, HPRD, HuRI, IntAct, Lit-BM-17, NetPath, SPIKE; PMID 10739664, 11181827, 17129785, 17474147, 9188452, 9360983, 10542110, 31413325, 9020138, 16713569]
PTK2B (Protein-tyrosine kinase 2-beta) acts on [this gene product] [Adhesome, BioGRID, ELM, HINT, HPRD, IntAct, NCI-PID, NetPath, SPIKE, Wang; PMID 10229084, 10867021, 9091579, 9104812, 10521452, 11149930, 8849729, 32707033, 31413325, 16713569]
PTPRA (Receptor-type tyrosine-protein phosphatase alpha) activates (majority of sources) or inhibits [this gene product] [Adhesome, CA1, Cui2007, DEPOD, HPRD, HPRD-phos, Reactome, SIGNOR, SPIKE, Wang; PMID 10562275, 12682088, 1715582, 18948260, 8413237, 8980254, 9535845, 15588985, 17507376, 16713569]
PDGFRB (Platelet-derived growth factor receptor beta) activates [this gene product] [ELM, HINT, HPRD, IntAct, Kinexus, PhosphoNetworks, PhosphoPoint, PhosphoSite, SIGNOR, SPIKE, Wang, iPTMnet, phosphoELM; PMID 12706723, 7685273, 7687537, 7730365, 1661130, 7520528, 1696179, 9425276, 16713569]
PTPRC (Receptor-type tyrosine-protein phosphatase C) activates [this gene product] [DEPOD, HPRD, HPRD-phos, KEGG, Kinexus, NCI-PID, SIGNOR, SPIKE, Wang; PMID 1533589, 8980254, 9535845, 12589038, 9368621, 1985196, 11909961, 1464315, 16713569]
PAG1 (Phosphoprotein associated with glycosphingolipid-enriched microdomains 1) inhibits [this gene product] [ELM, HINT, HPRD, IntAct, Lit-BM-17, NetPath, SPIKE, Sparser, Wang; PMID 18056706, 10790433, 23866081, 10366594, 25720756, 32580508, 16713569]
PTK2 (Focal adhesion kinase 1) activates [this gene product] [Adhesome, BioGRID, CA1, Cui2007, HINT, HPRD, KEGG, Lit-BM-17, PhosphoPoint, SPIKE, Wang; PMID 10085136, 11278857, 12558988, 7505391, 32707033, 16713569]
CAV1 (Caveolin-1) activates [this gene product] [Adhesome, BioGRID, Cui2007, HPRD, KEGG, KEGG-MEDICUS, Wang; PMID 10592173, 12529448, 12921535, 14992595, 9252391]
CBLB (E3 ubiquitin-protein ligase CBL-B) inhibits [this gene product] [CA1, Cui2007, HPRD, HuRI, IntAct, KEGG, Wang; PMID 15208330, 8083187, 16503409, 25814554, 32296183]
PRKCD (Protein kinase C delta type) acts on [this gene product] [HINT, HPRD, IntAct, Lit-BM-17, PhosphoPoint, SPIKE; PMID 10383400, 12721299, 8621384, 25241761, 17145710]
SH2D1A (SH2 domain-containing protein 1A) activates [this gene product] [BioGRID, HINT, HPRD, KEGG, SPIKE, Wang; PMID 12545174, 12458214, 16983070, 10089404, 16713569]
SRC (Proto-oncogene tyrosine-protein kinase Src) acts on [this gene product] [Adhesome, HINT, IntAct, NetworKIN, SPIKE, Wang; PMID 16966330, 19711372, 9169421, 33961781, 17570479]
NPHS1 (Nephrin) activates [this gene product] [BioGRID, HINT, HPRD, InnateDB, SPIKE, Wang; PMID 12846735, 12668668, 15634346, 16713569]
NTRK2 (BDNF/NT-3 growth factors receptor) activates [this gene product] [CA1, Cui2007, HPRD, REACH, SIGNOR, SPIKE, SignaLink3, Wang; PMID 9648856, 26252487, 16713569, 23331499]
PLCG1 (1-phosphatidylinositol 4,5-bisphosphate phosphodiesterase gamma-1) activates [this gene product] [Adhesome, HPRD, SPIKE, Wang; PMID 10586033, 7682059, 8395016, 16713569]
S1PR1 (Sphingosine 1-phosphate receptor 1) activates [this gene product] [NCI-PID, Wang; PMID 11230698, 11709084, 11726541, 17349748]
EPHA4 (Ephrin type-A receptor 4) activates [this gene product] [HPRD, PhosphoPoint, SPIKE, SignaLink3, Wang; PMID 12084815, 16713569, 23331499]
HTR6 (5-hydroxytryptamine receptor 6) acts on [this gene product] [DOMINO, HPRD, IntAct, Lit-BM-17, REACH, SPIKE; PMID 17189269, 22355260, 17145710]
PTPN11 (Tyrosine-protein phosphatase non-receptor type 11) activates [this gene product] [Adhesome, HPRD, SPIKE; PMID 10212213, 11157475, 16713569]
PTPN5 (Tyrosine-protein phosphatase non-receptor type 5) inhibits [this gene product] [DEPOD, HPRD, REACH, SIGNOR, SPIKE; PMID 11983687, 22840751, 16713569]
PXN (Paxillin) activates [this gene product] [Adhesome, Cui2007, HPRD, SPIKE, Wang; PMID 10804218, 7617039, 16713569]
RACK1 (Small ribosomal subunit protein RACK1) inhibits [this gene product] [Adhesome, BioGRID, CA1, HPRD, SPIKE, Wang; PMID 11943848, 12524444, 16713569]
TNK2 (Activated CDC42 kinase 1) acts on [this gene product] [HPRD, PhosphoPoint, SPIKE; PMID 11087735, 14506255, 16713569]
TYK2 (Non-receptor tyrosine-protein kinase TYK2) acts on [this gene product] [HPRD, SPIKE, Sparser; PMID 9196040, 27521342, 16713569]
VAV1 (Proto-oncogene vav) activates [this gene product] [Adhesome, BioGRID, HPRD, Lit-BM-17, SPIKE; PMID 11262396, 9822663, 16713569]
ARHGAP32 (Rho GTPase-activating protein 32) activates [this gene product] [Adhesome, HINT, IntAct, Lit-BM-17; PMID 12788081, 12857875]
CDK1 (Cyclin-dependent kinase 1) acts on [this gene product] [HPRD, PhosphoPoint, SPIKE; PMID 8910336, 16713569]
CSF1R (Macrophage colony-stimulating factor 1 receptor) acts on [this gene product] [HPRD, PhosphoPoint, SPIKE, Wang; PMID 7681396, 16713569]
DOK4 (Docking protein 4) activates [this gene product] [HPRD, SIGNOR, SignaLink3; PMID 12730241, 23331499]
EPHA3 (Ephrin type-A receptor 3) activates [this gene product] [SignaLink3; PMID 23331499, 9632142]
EPHA8 (Ephrin type-A receptor 8) acts on [this gene product] [HPRD, PhosphoPoint, SPIKE, Wang; PMID 10498895, 16713569]
EPHB3 (Ephrin type-B receptor 3) acts on [this gene product] [HPRD, PhosphoPoint, SPIKE, Wang; PMID 9674711, 16713569]
IL7R (Interleukin-7 receptor subunit alpha) activates [this gene product] [HPRD, InnateDB, NetPath, SPIKE, Wang; PMID 7515933, 16713569]
PRKCQ (Protein kinase C theta type) acts on [this gene product] [HPRD, IntAct, Lit-BM-17, PhosphoPoint, SPIKE; PMID 10383400, 16713569]
PTPRE (Receptor-type tyrosine-protein phosphatase epsilon) acts on [this gene product] [DEPOD, HPRD; PMID 14980517, 15588985]
PTPRF (Receptor-type tyrosine-protein phosphatase F) activates or inhibits [this gene product] [Adhesome, HPRD, SIGNOR, Wang; PMID 12496362, 18854310]
PTPRJ (Receptor-type tyrosine-protein phosphatase eta) acts on [this gene product] [DEPOD, REACH; PMID 20345711, 27859601]
SMO (Protein smoothened) activates [this gene product] [SIGNOR; PMID 18455992, 23074268]
CASR (Extracellular calcium-sensing receptor) activates [this gene product] [NCI-PID, Wang; PMID 18065418]
CDK5 (Cyclin-dependent kinase 5) acts on [this gene product] [HPRD, PhosphoPoint; PMID 12372285]
FES (Tyrosine-protein kinase Fes/Fps) acts on [this gene product] [PhosphoSite; PMID 1985196]
FLT1 (Vascular endothelial growth factor receptor 1) acts on [this gene product] [HPRD, PhosphoPoint; PMID 12509223]
GNAI2 (Guanine nucleotide-binding protein G(i) subunit alpha-2) activates [this gene product] [NCI-PID, Wang; PMID 11160627]
ITGB1 (Integrin beta-1) activates [this gene product] [Adhesome, Cui2007; PMID 11684709]
LYN (Tyrosine-protein kinase Lyn) inhibits [this gene product] [KEGG, NetworKIN; PMID 17570479]
PRKACA (cAMP-dependent protein kinase catalytic subunit alpha) activates [this gene product] [HPRD, PhosphoNetworks, PhosphoSite, Reactome, SIGNOR, Wang, iPTMnet, phosphoELM; PMID 20658524]
PRKCA (Protein kinase C alpha type) activates [this gene product] [Adhesome; PMID 12721299]
PRKCE (Protein kinase C epsilon type) acts on [this gene product] [HPRD, PhosphoPoint; PMID 8621384]
PRKCH (Protein kinase C eta type) acts on [this gene product] [HPRD, PhosphoPoint; PMID 8621384]
PRKCH (PRKCH upstream open reading frame 2) acts on [this gene product] [HPRD, PhosphoPoint; PMID 8621384]
PRKCZ (Protein kinase C zeta type) acts on [this gene product] [HPRD, PhosphoPoint; PMID 8621384]
PTPN13 (Tyrosine-protein phosphatase non-receptor type 13) activates [this gene product] [NCI-PID, Wang; PMID 11983165]
PTPN18 (Tyrosine-protein phosphatase non-receptor type 18) acts on [this gene product] [DEPOD; PMID 11158295]
PTPN2 (Tyrosine-protein phosphatase non-receptor type 2) inhibits [this gene product] [SIGNOR; PMID 22080863]
PTPN6 (Tyrosine-protein phosphatase non-receptor type 6) inhibits [this gene product] [NCI-PID, Wang; PMID 8790380]
RHOA (Transforming protein RhoA) activates [this gene product] [NCI-PID, Wang; PMID 11777936]
SDC4 (Syndecan-4) activates [this gene product] [Adhesome; PMID 9952400]
TGFB1I1 (Transforming growth factor beta-1-induced transcript 1 protein) activates [this gene product] [Adhesome; PMID 10838081]
Signalling regulators without a cited paper, each acts on [this gene product]: AXL [PhosphoSite]; PRKAA2 [iPTMnet]
Signalling regulators without a cited paper, each activates [this gene product]: CAV2, CAV3 [KEGG-MEDICUS, Wang]; CD247+CD3D+CD3E+CD3G+CD4 [KEGG-MEDICUS]; CRIPTO, EFNA5, EFNB1, EPHA5, EPHB1, EPHB2, GNB1, GNG2, GPC1, IL2RG, JAK1, KIRREL1, NPHS2, NTN1, PDGFB, PDGFD, TEK, UNC5B [Wang]; FCER1A [KEGG, Wang]; GSS, MTCP1, PRNP [KEGG]; YES1 [KEGG, PhosphoNetworks, SPIKE, Wang]
Signalling regulators without a cited paper, each inhibits [this gene product]: CBLC, GNAI1, GNAI3, GNAO1, GNAZ, RGS1 [Wang]; ZMYND8 [Cui2007, Wang]
FOXP3 (Forkhead box protein P3) regulates transcription of [this gene product] [HTRIdb; PMID 20554955]
hsa-miR-106b targets the mRNA of [this gene product] [miRTarBase; PMID 27520374]
hsa-miR-125a-3p targets the mRNA of [this gene product] [miRTarBase; PMID 23606749]
Small molecules without a cited paper, each acts on [this gene product]: 10113978, 25141092, 3062316, 3081361 [CancerDrugsDB]
Phosphorylation at Ser21 by PRKACA [HPRD, PhosphoNetworks, PhosphoSite, Reactome, SIGNOR, phosphoELM; PMID 20658524]
Phosphorylation at Tyr28 by [this gene product] [HPRD, KEA, PhosphoSite, SIGNOR, phosphoELM; PMID 9425276]; PDGFRB [HPRD, KEA, PhosphoSite, SIGNOR, phosphoELM; PMID 9425276]
Phosphorylation at Tyr30 by [this gene product] [HPRD, KEA, PhosphoSite, RLIMS-P, SIGNOR, phosphoELM; PMID 9425276]
Phosphorylation at Tyr39 by [this gene product] [HPRD, KEA, PhosphoSite, SIGNOR, phosphoELM; PMID 9425276]
Phosphorylation at Tyr185 by [this gene product] [PhosphoSite]
Phosphorylation at Tyr213 by [this gene product] [PhosphoSite]
Phosphorylation at Tyr214 by [this gene product] [PhosphoSite]
Phosphorylation at Tyr365 by [this gene product] [HPRD, KEA; PMID 16497976, 1985196, 20058876, 20068231]; FES [KEA; PMID 1985196]
Phosphorylation at Tyr417 by [this gene product] [HPRD, KEA; PMID 16497976, 1985196, 20058876, 20068231]; FES [KEA; PMID 1985196]
Dephosphorylation at Tyr420 by PTPN2 [SIGNOR; PMID 22080863]; PTPRF [SIGNOR; PMID 12496362]; PTPN5 [DEPOD, SIGNOR; PMID 11983687]
Phosphorylation at Tyr420 by [this gene product] [HPRD, KEA, PhosphoSite, REACH, RLIMS-P, SIGNOR, phosphoELM; PMID 16497976, 1985196, 20058876, 20068231, 17192257, 18088087, 9425276, 22080863, 23967147, 26224309, 26441977, 27521342]; PTPN5 [REACH, SIGNOR; PMID 11983687, 22840751]; PTPN2 [SIGNOR; PMID 22080863]; PTPRF [SIGNOR; PMID 12496362]; FES [KEA; PMID 1985196]; AXL [PhosphoSite]
Dephosphorylation at Tyr476 by PTPRC [HPRD; PMID 8980254, 9535845]; PTPRA [HPRD; PMID 8980254, 9535845]
Phosphorylation at Tyr476 by CSK [HPRD, KEA, PhosphoNetworks; PMID 18691976, 1985196]
Dephosphorylation at Tyr528 by PTPRC [HPRD; PMID 8980254, 9535845]; PTPRA [HPRD; PMID 8980254, 9535845]
Phosphorylation at Tyr528 by CSK [HPRD, KEA; PMID 18691976, 1985196]
Dephosphorylation at Tyr531 by PTPRC [DEPOD, HPRD; PMID 1533589, 8980254, 9535845]; PTPRA [DEPOD, HPRD; PMID 9535845, 15588985, 8980254]; PTPRJ [DEPOD; PMID 20345711]
Phosphorylation at Tyr531 by CSK [HPRD, KEA, PhosphoSite, REACH, RLIMS-P, dbPTM, phosphoELM; PMID 18691976, 1985196, 10366594, 25720756, 9647655, 1533589, 1699196, 19369195]; PTPRC [KEA, NCI-PID, SIGNOR; PMID 1985196, 11909961, 1464315]; PTPRA [Reactome, SIGNOR; PMID 17507376, 9535845]; PTPRF [SIGNOR; PMID 12496362]
Binding partners, no direction known: ABL2 [DOMINO, SPIKE; PMID 17474147]; AIRE [DOMINO, SPIKE; PMID 17474147]; AKAP6 [DOMINO, SPIKE; PMID 17474147]; APOL5 [DOMINO, SPIKE; PMID 17474147]; ARHGEF11 [DOMINO, SPIKE; PMID 17474147]; ASAP1 [DOMINO, HINT, IntAct, Lit-BM-17, SPIKE; PMID 16636290, 17474147]; ASAP2 [Adhesome, DOMINO, SPIKE; PMID 17474147]; ASB16 [DOMINO, SPIKE; PMID 17474147]; BAZ2A [DOMINO, SPIKE; PMID 17474147]; BMP8B [DOMINO, SPIKE; PMID 17474147]; BRCA2 [DOMINO, SPIKE; PMID 17474147]; BRPF3 [DOMINO, SPIKE; PMID 17474147]; C6 [DOMINO, SPIKE; PMID 17474147]; CACNA1F [DOMINO, SPIKE; PMID 17474147]; CAST [DOMINO, SPIKE; PMID 17474147]; CCKBR [DOMINO, SPIKE; PMID 17474147]; CCR10 [DOMINO, SPIKE; PMID 17474147]; CD3D [SPIKE, Wang; PMID 16888650]; CDC27 [DOMINO, SPIKE; PMID 17474147]; CDC37 [HINT, IntAct; PMID 32707033, 33961781, 25036637]; CDKL5 [DOMINO, SPIKE; PMID 17474147]; CELSR3 [DOMINO, SPIKE; PMID 17474147]; CENPA [DOMINO, SPIKE; PMID 17474147]; CHAF1A [DOMINO, SPIKE; PMID 17474147]; CKAP5 [DOMINO, SPIKE; PMID 17474147]; CNTFR [DOMINO, SPIKE; PMID 17474147]; CYP4F2 [DOMINO, SPIKE; PMID 17474147]; DAB2 [DOMINO, SPIKE; PMID 17474147]; DAG1 [DOMINO, ELM, HINT, LMPID, Lit-BM-17, SPIKE, Wang; PMID 17474147, 11724572]; DDX41 [DOMINO, SPIKE; PMID 17474147]
Binding partners, no direction known: DKKL1 [DOMINO, SPIKE; PMID 17474147]; DLGAP1 [DOMINO, SPIKE; PMID 17474147]; DLGAP2 [DOMINO, SPIKE; PMID 17474147]; DLGAP3 [DOMINO, SPIKE; PMID 17474147]; DLGAP4 [DOMINO, HuRI, SPIKE; PMID 17474147]; DLX4 [DOMINO, SPIKE; PMID 17474147]; DNASE1L2 [DOMINO, SPIKE; PMID 17474147]; DNM3 [DOMINO, SPIKE; PMID 17474147]; DOCK3 [DOMINO, SPIKE; PMID 17474147]; DTX3 [HuRI, IntAct; PMID 32296183]; DUSP15 [DOMINO, SPIKE; PMID 17474147]; EFS [HINT, HuRI, IntAct; PMID 12471123, 25416956, 31515488]; EPB41L3 [DOMINO, SPIKE; PMID 17474147]; EPS15 [DOMINO, SPIKE; PMID 17474147]; ERRFI1 [HINT, HuRI; PMID 33961781]; EXTL3 [DOMINO, SPIKE; PMID 17474147]; F2RL2 [DOMINO, SPIKE; PMID 17474147]; FAM110A [DOMINO, SPIKE; PMID 17474147]; FANCA [DOMINO, SPIKE; PMID 17474147]; FLNC [DOMINO, SPIKE; PMID 17474147]; FN1 [DOMINO, Lit-BM-17; PMID 17130124]; FOXF2 [DOMINO, SPIKE; PMID 17474147]; GABBR1 [DOMINO, SPIKE; PMID 17474147]; GAD1 [DOMINO, SPIKE; PMID 17474147]; GCFC2 [DOMINO, SPIKE; PMID 17474147]; GNS [DOMINO, SPIKE; PMID 17474147]; GPR45 [DOMINO, SPIKE; PMID 17474147]; GPR63 [DOMINO, SPIKE; PMID 17474147]; GSTZ1 [DOMINO, SPIKE; PMID 17474147]; GTF3A [DOMINO, SPIKE; PMID 17474147]
Binding partners, no direction known: GUCY2D [DOMINO, SPIKE; PMID 17474147]; HCN2 [DOMINO, SPIKE; PMID 17474147]; HCN4 [DOMINO, SPIKE; PMID 17474147]; HDAC6 [DOMINO, SPIKE; PMID 17474147]; HEXA [DOMINO, SPIKE; PMID 17474147]; HNRNPR [DOMINO, SPIKE; PMID 17474147]; HOXC8 [DOMINO, SPIKE; PMID 17474147]; HSP90AA1 [HINT, HPRD, IntAct, SPIKE; PMID 16888650, 32707033, 33961781, 32814053]; HSP90AB1 [HINT, IntAct, Lit-BM-17; PMID 32707033, 22939624]; IL3RA [DOMINO, SPIKE; PMID 17474147]; ISG20L2 [DOMINO, SPIKE; PMID 17474147]; KMT2B [DOMINO, SPIKE; PMID 17474147]; LRBA [DOMINO, SPIKE; PMID 17474147]; LTBP2 [DOMINO, SPIKE; PMID 17474147]; MAP4K1 [DOMINO, SPIKE; PMID 17474147]; MAP4K5 [DOMINO, SPIKE; PMID 17474147]; MED14 [DOMINO, SPIKE; PMID 17474147]; MEPE [DOMINO, SPIKE; PMID 17474147]; MKI67 [DOMINO, SPIKE; PMID 17474147]; MOS [DOMINO, SPIKE; PMID 17474147]; NBEA [DOMINO, SPIKE; PMID 17474147]; NCKAP5 [DOMINO, SPIKE; PMID 17474147]; NCKIPSD [DOMINO, SPIKE; PMID 17474147]; NEK8 [DOMINO, SPIKE; PMID 17474147]; NELFB [DOMINO, SPIKE; PMID 17474147]; NFASC [DOMINO, SPIKE; PMID 17474147]; NFS1 [DOMINO, SPIKE; PMID 17474147]; NKX2-1 [DOMINO, SPIKE; PMID 17474147]; NPVF [DOMINO, SPIKE; PMID 17474147]; NR3C1 [HPRD, SPIKE; PMID 16888650]
Binding partners, no direction known: NR5A1 [DOMINO, SPIKE; PMID 17474147]; ORC1 [DOMINO, SPIKE; PMID 17474147]; PAK2 [DOMINO, HPRD, SPIKE; PMID 16374509]; PAX3 [DOMINO, SPIKE; PMID 17474147]; PAX7 [DOMINO, SPIKE; PMID 17474147]; PDCD6IP [IntAct, Lit-BM-17; PMID 22641034]; PDIA2 [DOMINO, SPIKE; PMID 17474147]; PKD1 [Adhesome, DOMINO, SPIKE; PMID 17474147]; POLD1 [DOMINO, SPIKE; PMID 17474147]; PPP1R12A [DOMINO, SPIKE; PMID 17474147]; PPP1R3D [DOMINO, SPIKE; PMID 17474147]; PRICKLE3 [DOMINO, SPIKE; PMID 17474147]; PRX [DOMINO, SPIKE; PMID 17474147]; PTPN4 [DOMINO, SPIKE; PMID 17474147]; RASA1 [Adhesome, SPIKE; PMID 10708762, 8395016, 16713569]; RIMS1 [DOMINO, HINT, SPIKE; PMID 17474147, 37207277]; RIMS2 [DOMINO, SPIKE; PMID 17474147]; RIN3 [DOMINO, SPIKE; PMID 17474147]; RP1L1 [DOMINO, SPIKE; PMID 17474147]; RPP38 [DOMINO, SPIKE; PMID 17474147]; SCARF2 [DOMINO, SPIKE; PMID 17474147]; SELENON [DOMINO, SPIKE; PMID 17474147]; SEMA7A [DOMINO, SPIKE; PMID 17474147]; SF3B4 [DOMINO, SPIKE; PMID 17474147]; SH3KBP1 [Adhesome, InnateDB; PMID 15707590]; SHANK3 [DOMINO, SPIKE; PMID 17474147]; SHROOM2 [DOMINO, SPIKE; PMID 17474147]; SLC24A1 [DOMINO, SPIKE; PMID 17474147]; SNX12 [DOMINO, SPIKE; PMID 17474147]; SNX17 [DOMINO, SPIKE; PMID 17474147]
Binding partners, no direction known: SNX3 [DOMINO, SPIKE; PMID 17474147]; SNX8 [DOMINO, SPIKE; PMID 17474147]; SOS2 [DOMINO, SPIKE; PMID 17474147]; SP1 [DOMINO, SPIKE; PMID 17474147]; SPHK1 [HPRD, SPIKE; PMID 16316995, 17145710]; SPHK2 [HPRD, SPIKE; PMID 16316995, 17145710]; SUV39H2 [DOMINO, SPIKE; PMID 17474147]; SYNJ2 [DOMINO, SPIKE; PMID 17474147]; TDRD1 [DOMINO, SPIKE; PMID 17474147]; TGOLN2 [DOMINO, SPIKE; PMID 17474147]; TMPO [DOMINO, SPIKE; PMID 17474147]; TMPO [DOMINO, SPIKE; PMID 17474147]; TRAIP [DOMINO, SPIKE; PMID 17474147]; TRIM39 [DOMINO, SPIKE; PMID 17474147]; TSKS [DOMINO, SPIKE; PMID 17474147]; TULP1 [DOMINO, SPIKE; PMID 17474147]; TULP4 [DOMINO, SPIKE; PMID 17474147]; VPS13A [DOMINO, SPIKE; PMID 17474147]; WIPF1 [DOMINO, SPIKE; PMID 17474147]; WNK2 [DOMINO, SPIKE; PMID 17474147]; XRCC1 [DOMINO, SPIKE; PMID 17474147]

Intercellular roles and location: adhesion, cell adhesion, intracellular, ligand, plasma membrane, receptor
SIGNOR pathways: B-cell activation; Mitochondrial dynamics in T cell exhaustion; T cell activation
NetPath pathways: Alpha6 Beta4 Integrin; B cell receptor (BCR); Brain-derived neurotrophic factor (BDNF); Epidermal growth factor receptor (EGFR); Follicle-stimulating hormone (FSH); Gastrin; Ghrelin; Interleukin-11 (IL-11); Interleukin-2 (IL-2); Interleukin-3 (IL-3); Interleukin-4 (IL-4); Interleukin-6 (IL-6); Interleukin-7 (IL-7); Kit Receptor; Leptin; Prolactin; Receptor activator of nuclear factor kappa-B ligand (RANKL); T Cell Receptor (TCR); Thymic stromal lymphopoietin (TSLP)
SignaLink pathways: B-cell receptor; Receptor tyrosine kinase

Target: FYN
Identifier: P06241
Protein name: Tyrosine-protein kinase Fyn